somatostatin oprl npw 7tm a
Organism: Homo sapiens
Source: HPMR, functional category of intercellular communication
Parent category: receptor

Members (10):
1. NPBWR1, NPBWR2, OPRK1, OPRL1, OPRM1, SSTR1, SSTR2, SSTR3, SSTR4, SSTR5